Organism: Thermosynechococcus vestitus (strain NIES-2133 / IAM M-273 / BP-1)

Member: o-succinylbenzoate synthase, gene menC (tlr1174), UniProt Q8DJP8, EC 4.2.1.113
  (1R,6R)-6-hydroxy-2-succinyl-cyclohexa-2,4-diene-1-carboxylate = 2-succinylbenzoate + H2O [RHEA:10196] PMID:24872444
  Cofactors: a divalent metal cation
  Function: Converts 2-succinyl-6-hydroxy-2,4-cyclohexadiene-1-carboxylate (SHCHC) to 2-succinylbenzoate (OSB) (PubMed:24872444). Does not show N-succinylamino acid racemase (NSAR) activity with N-succinyl-L-phenylglycine as substrate (PubMed:24872444).
  Evidence for the pathway: by sequence model
Member: 2-succinyl-5-enolpyruvyl-6-hydroxy-3-cyclohexene-1-carboxylate synthase, gene menD (tll0130), UniProt Q8DMI6, EC 2.2.1.9
  isochorismate + 2-oxoglutarate + H(+) = 5-enolpyruvoyl-6-hydroxy-2-succinyl-cyclohex-3-ene-1-carboxylate + CO2 [RHEA:25593]
  Cofactors: Mg(2+), Mn(2+), thiamine diphosphate
  Function: Catalyzes the thiamine diphosphate-dependent decarboxylation of 2-oxoglutarate and the subsequent addition of the resulting succinic semialdehyde-thiamine pyrophosphate anion to isochorismate to yield 2-succinyl-5-enolpyruvyl-6-hydroxy-3-cyclohexene-1-carboxylate (SEPHCHC).
  Evidence for the pathway: by sequence model
Member: 2-phytyl-1,4-naphtoquinone methyltransferase, gene menG (tll2373), UniProt Q8DGE4, EC 2.1.1.329
  demethylphylloquinol + S-adenosyl-L-methionine = phylloquinol + S-adenosyl-L-homocysteine + H(+) [RHEA:40551]
  Function: Methyltransferase required for the conversion of 2-phytyl-1,4-beta-naphthoquinol to phylloquinol.
  Evidence for the pathway: by sequence model
Member: 1,4-dihydroxy-2-naphthoyl-CoA hydrolase, gene tll0488, UniProt Q8DLK3, EC 3.1.2.28
  1,4-dihydroxy-2-naphthoyl-CoA + H2O = 1,4-dihydroxy-2-naphthoate + CoA + H(+) [RHEA:26309]
  Evidence for the pathway: by sequence model

Pathway: phylloquinone biosynthesis (cofactor biosynthesis) in Thermosynechococcus vestitus (strain NIES-2133 / IAM M-273 / BP-1).
